Pathway: acetyl-CoA biosynthesis
Organism: Exiguobacterium sp. (strain ATCC BAA-1283 / AT1b)

Class: Metabolic intermediate biosynthesis

Sub-pathway: acetyl-CoA from acetate
Step 1 of 2: Acetate kinase, gene ackA (EAT1b_0684), UniProt C4L493, EC 2.7.2.1
  acetate + ATP = acetyl phosphate + ADP [RHEA:11352]
  Cofactors: Mg(2+), Mn(2+)
  Location: Cytoplasm
  Function: Catalyzes the formation of acetyl phosphate from acetate and ATP. Can also catalyze the reverse reaction.
  Evidence for the pathway: by sequence model
